POTEF: pathway-derived functional interactions
Reactome functional interaction network. Organism: Homo sapiens.

- POTEF is acted on by [expression control] ETS1.